PMID17662946 KITLG Hsap
GO-CAM causal activity model. Organism: Homo sapiens.

Activities:
1. activity of KITLG [PMID 17662946]
   part of: positive regulation of Kit signaling pathway [PMID 17662946]

2. activity of KIT [PMID 17662946]
   part of: peptidyl-tyrosine autophosphorylation [PMID 17662946]

3. activity of KIT [PMID 17662946]
   part of: Kit signaling pathway [PMID 17662946]

4. receptor ligand activity, enabled by KITLG [PMID 17662946]

5. stem cell factor receptor binding, enabled by KITLG [PMID 17662946]

6. stem cell factor receptor activity, enabled by KIT [PMID 17662946]

7. transmembrane receptor protein tyrosine kinase activity, enabled by KIT [PMID 17662946]

Gene products: KIT, KITLG